BRCA1 B complex

Organism: Homo sapiens

Subunits
Transcription regulator protein BACH1 (BACH1, UniProt O14867). Transcriptional regulator that acts as repressor or activator. Binds, in vitro, to NF-E2 binding sites. Play important roles in coordinating transcription activation and repression by MAFK.
BRCA1-associated RING domain protein 1 (BARD1, UniProt Q99728), EC 6.3.2.-. Probable E3 ubiquitin-protein ligase. The BRCA1-BARD1 heterodimer specifically mediates the formation of 'Lys-6'-linked polyubiquitin chains and coordinates a diverse range of cellular pathways such as DNA damage repair, ubiquitination and transcriptional regulation to maintain genomic stability. Plays a central role in the control of the cell cycle in response to DNA damage. Acts by mediating ubiquitin E3 ligase activity that is required for its tumor suppressor function. Also forms a heterodimer with CSTF1/CSTF-50 to modulate mRNA processing and RNAP II stability by inhibiting pre-mRNA 3' cleavage.
Breast cancer type 1 susceptibility protein (BRCA1, UniProt P38398), EC 6.3.2.-. E3 ubiquitin-protein ligase that specifically mediates the formation of 'Lys-6'-linked polyubiquitin chains and plays a central role in DNA repair by facilitating cellular responses to DNA damage. It is unclear whether it also mediates the formation of other types of polyubiquitin chains. The E3 ubiquitin-protein ligase activity is required for its tumor suppressor function. The BRCA1-BARD1 heterodimer coordinates a diverse range of cellular pathways such as DNA damage repair, ubiquitination and transcriptional regulation to maintain genomic stability. Regulates centrosomal microtubule nucleation. Required for normal cell cycle progression from G2 to mitosis. Required for appropriate cell cycle arrests after ionizing irradiation in both the S-phase and the G2 phase of the cell cycle. Involved in transcriptional regulation of P21 in response to DNA damage. Required for FANCD2 targeting to sites of DNA damage. May function as a transcriptional regulator. Inhibits lipid synthesis by binding to inactive phosphorylated ACACA and preventing its dephosphorylation. Contributes to homologous recombination repair (HRR) via its direct interaction with PALB2, fine-tunes recombinational repair partly through its modulatory role in the PALB2-dependent loading of BRCA2-RAD51 repair machinery at DNA breaks. Component of the BRCA1-RBBP8 complex which regulates CHEK1 activation and controls cell cycle G2/M checkpoints on DNA damage via BRCA1-mediated ubiquitination of RBBP8.